Organism: Yersinia pseudotuberculosis serotype O:3 (strain YPIII)

Sub-pathway: D-glyceraldehyde 3-phosphate and glycerone phosphate from D-glucose
Step 2 of 4: Glucose-6-phosphate isomerase, gene pgi (YPK_0373), UniProt B1JJM7, EC 5.3.1.9
  alpha-D-glucose 6-phosphate = beta-D-fructose 6-phosphate [RHEA:11816]
  Location: Cytoplasm
  Evidence for the pathway: by sequence model
Step 3 of 4: ATP-dependent 6-phosphofructokinase, gene pfkA (YPK_4126), UniProt B1JQU4, EC 2.7.1.11
  beta-D-fructose 6-phosphate + ATP = beta-D-fructose 1,6-bisphosphate + ADP + H(+) [RHEA:16109]
  Cofactors: Mg(2+)
  Regulation: Allosterically activated by ADP and other diphosphonucleosides, and allosterically inhibited by phosphoenolpyruvate.
  Location: Cytoplasm
  Function: Catalyzes the phosphorylation of D-fructose 6-phosphate to fructose 1,6-bisphosphate by ATP, the first committing step of glycolysis.
  Evidence for the pathway: by sequence model

Sub-pathway: D-glyceraldehyde 3-phosphate from glycerone phosphate
Step 1 of 1: Triosephosphate isomerase, gene tpiA (YPK_4118), UniProt B1JQ90, EC 5.3.1.1
  D-glyceraldehyde 3-phosphate = dihydroxyacetone phosphate [RHEA:18585]
  Location: Cytoplasm
  Function: Involved in the gluconeogenesis. Catalyzes stereospecifically the conversion of dihydroxyacetone phosphate (DHAP) to D-glyceraldehyde-3-phosphate (G3P).
  Evidence for the pathway: by sequence model

Sub-pathway: pyruvate from D-glyceraldehyde 3-phosphate
Step 2 of 5: Phosphoglycerate kinase, gene pgk (YPK_0852), UniProt B1JNR1, EC 2.7.2.3
  (2R)-3-phosphoglycerate + ATP = (2R)-3-phospho-glyceroyl phosphate + ADP [RHEA:14801]
  Location: Cytoplasm
  Evidence for the pathway: by sequence model
Step 3 of 5: 2,3-bisphosphoglycerate-dependent phosphoglycerate mutase, gene gpmA (YPK_2948), UniProt B1JSU1, EC 5.4.2.11
  (2R)-2-phosphoglycerate = (2R)-3-phosphoglycerate [RHEA:15901]
  Function: Catalyzes the interconversion of 2-phosphoglycerate and 3-phosphoglycerate.
  Evidence for the pathway: by sequence model
Step 3 of 5: Probable phosphoglycerate mutase GpmB, gene gpmB (YPK_3610), UniProt B1JL20, EC 5.4.2.-
  (2R)-2-phosphoglycerate = (2R)-3-phosphoglycerate [RHEA:15901]
  Evidence for the pathway: by sequence model
Step 4 of 5: Enolase, gene eno (YPK_3446), UniProt B1JK09, EC 4.2.1.11
  (2R)-2-phosphoglycerate = phosphoenolpyruvate + H2O [RHEA:10164]
  Cofactors: Mg(2+)
  Location: Cytoplasm. Secreted. Cell surface
  Function: Catalyzes the reversible conversion of 2-phosphoglycerate (2-PG) into phosphoenolpyruvate (PEP). It is essential for the degradation of carbohydrates via glycolysis.
  Evidence for the pathway: by sequence model

Pathway: glycolysis (carbohydrate degradation) in Yersinia pseudotuberculosis serotype O:3 (strain YPIII).
